Organism: Homo sapiens
Source: MitoCarta3.0 (Rath et al. 2021, PMID:33174596)

Members (525):
PDPR MRPL46 NRDC CISD3 MRPL47 GLUD2 MRPS22 POLDIP2 MDH2 NIPSNAP2 MMAA NFS1 GLUD1 MRPL23 GFM2 HSPD1 HADH MRPL14 C8orf82 OSGEPL1 NOCT SLIRP ECH1 GTPBP10 OXCT2
DHTKD1 ACSM2B PTCD1 ACOT13 GTPBP3 TRMT5 HIBCH ACOT7 POLB MTHFD1L RCC1L APEX1 MRPL32 ALDH7A1 IARS2 RBFA MRPS18C THNSL1 MRPL22 NUDT19 AKR7A2 GUK1 ALKBH7 LIG3 TUFM
NT5DC3 PIF1 TSFM DNLZ ALDH1L1 C2orf69 AK4 GRPEL2 ABHD10 RPUSD4 MRPS34 BCKDK CSKMT AUH ACACA ECHDC3 ACSM2A ABAT MRPL2 HSCB POLQ TFB2M HAGH ABHD11 MTERF3
MTO1 PMPCA YARS2 ACAD8 MRPS10 GSTK1 SUCLA2 GATD3 GLOD4 MRPS33 MTIF2 GATM NUDT6 METTL15 MRPL38 C1QBP STYXL1 PYCR1 DCXR ACADM PCK2 ETFRF1 FAM185A GUF1 TXNRD2
SHMT2 IBA57 TEFM GLS2 MCCC1 PPM1K FTMT MRPS31 MRPL10 AADAT MRPS12 ME2 HOGA1 PDHA2 FASTKD2 ACSM1 NAXE SIRT3 METTL5 ACSM4 C15orf61 C6orf136 NAGS PNPO SDHAF4
BPHL MLYCD SETD9 MRPL45 MRPL24 MRPL37 PDHA1 YRDC MECR SDHAF3 TST PPIF MRPL48 QDPR MRPL54 MRPL43 GLRX2 PDE12 DHRS2 QTRT1 DHX30 MRPL41 CS PPA2 MTHFD2
MRPL36 YBEY SPATA20 GCDH MTPAP MTRFR RTN4IP1 MRPS11 PAICS GLRX5 ETFB ACSF3 SELENOO MRPL53 CA5A PPTC7 MRPL51 LYRM4 SUCLG2 MRPL33 TOP3A EARS2 MRPL13 PNPT1 DLAT
MMAB IDH2 GLYAT NSUN2 MRPS26 MCCC2 GLYCTK MTERF2 MTHFD2L ATP5IF1 MRPL9 PDK2 HTD2 NUDT8 PDK3 MALSU1 TOP1MT LIAS UNG GPX1 ECI1 GRSF1 GADD45GIP1 EXD2 ECHDC2
D2HGDH GATB TRMT61B RECQL4 GSTZ1 CBR3 ALDH2 COASY METTL8 SSBP1 OGG1 METTL4 MRPL50 SUPV3L1 SIRT5 NUDT9 ME3 NSUN4 ATPAF1 MTFMT DTYMK DGLUCY PHYH PDF MRPL12
TRMT2B DHRS4 FHIT TFB1M MRPL39 TFAM HMGCL TXN2 NIT1 HARS2 ARG2 HDHD5 MTIF3 TMLHE NIPSNAP1 AMT HINT2 SPRYD4 SUGCT MRPS9 MRM3 FH DLST FDX1 LACTB2
NADK2 FASTKD5 DLD DARS2 DUT AASS GRHPR MRPL27 XPNPEP3 MRPS24 FASTKD1 SDHAF2 MRPS15 MTG1 ERAL1 MSRA FPGS CLPX MRPS7 MIPEP ELAC2 IDH3G ALDH1B1 FASTKD4 CPS1
MRPS18B DECR1 METTL17 NUDT2 MCEE MISO1 NUDT13 AGXT IDH3A MTRES1 GLDC TRIT1 PCCA ALDH5A1 TRMT1 OXCT1 MCAT RIDA DBT MRPS18A MRRF MRM2 OXSM MRPL35 NIPSNAP3A
MMUT MRPL4 OGDHL THG1L MRPL28 BCAT2 ALDH9A1 HSPE1 MRPL30 GFM1 C5orf63 NLN MRPL18 MRPL20 TRMU CBR4 ACADSB PTCD3 KARS1 ALDH4A1 POLG ANGEL2 TCAIM MYG1 NUBPL
ISCA1 HSD17B10 CA5B TWNK FARS2 MRPL19 AURKAIP1 KYAT3 MRPS17 MACROD1 MRPS27 ACAT1 OAT RARS2 SARDH NT5M NGRN ACLY MRPS30 PTRH1 AK3 THEM5 MGME1 FDXR CDK5RAP1
MSRB2 DMGDH FMC1 PRIMPOL HSD17B8 LAP3 HMGCS2 LYRM7 ACO2 ACOT2 PYCR2 NT5DC2 DNAJA3 REXO2 MMADHC PRDX3 SUCLG1 ETHE1 PTCD2 GSR PITRM1 GARS1 MRPL17 TARS2 MRPL42
DUS2 OTC MUTYH POLRMT IDH3B AMACR DGUOK AGMAT ACAD10 MOCS1 MRPS25 ACADS SARS2 ALAS1 SOD2 MTHFS ACSM5 ISCA2 GATC IVD IDE HDHD3 PDP2 MRPL21 POLG2
FLAD1 ETFA ETFBKMT ACOD1 BOLA3 PREPL VARS2 CLPP GCSH HSPA9 TRUB2 RPIA MRPL58 MRPS2 FXN ACAA2 PARS2 MRPL1 LONP1 DNA2 MRPS6 NME6 SDHAF1 CLYBL MRPL55
MRPL57 TACO1 PABPC5 NMNAT3 MARS2 MRPS21 HEMK1 ATPAF2 PMPCB KGD4 TRNT1 SIRT4 MRPL52 WARS2 LYRM2 MRPL44 TRMT10C AARS2 LRPPRC ECI2 MTERF1 HIBADH MRM1 ACSM3 NARS2
ACSF2 LIPT1 ALAS2 CRYZ LIPT2 ADHFE1 CMPK2 ISCU RNASEH1 OXNAD1 AGXT2 MRPL15 NIF3L1 MRPL34 OGDH GPT2 ALDH1L2 MIEF1 ISOC2 PUSL1 BOLA1 MRPS5 DDX28 FASTKD3 ECHS1
PCCB MRPS23 ACSS3 MTRF1L RPUSD3 NFU1 MRPS28 CARS2 MAIP1 FAHD2A GTPBP6 VWA8 MRPS35 MRPL49 MRPS16 QRSL1 MRPL3 PC PUS1 MRPS14 METAP1D ACOT11 FAHD1 MTERF4 RFK
TK2 TRAP1 LARS2 FDX2 MRPL40 ALKBH1 LDHAL6B NIPSNAP3B MTG2 PLPBP PDK1 DAP3 IDI1 PRORP PDHB PDHX NLRX1 MRPL11 ALDH18A1 HSDL2 PRDX5 NSUN3 GRPEL1 MTRF1 MRPL16

Mitochondrial pathway: Mitochondrial matrix
Parent terms: is a MitoCarta3.0 mitochondrial proteome
